Tmprss11e (MGI:MGI:3513175)
GO-CAM causal activity model. Organism: Mus musculus.

Annotated activities:
- Tmprss11e acts causally upstream of or within symbiont entry into host cell [sequence orthology: PMID 29976755]
- Tmprss11e has protein binding; input Serpina5 [physical interaction: PMID 15328353]
- Tmprss11e has protein binding; input Serpine1 [physical interaction: PMID 15328353]
- Tmprss11e has serine-type peptidase activity [sequence orthology: PMID 29976755]
Other statements:
- Tmprss11e (located in plasma membrane) [direct assay: PMID 15328353]